Col14a1 (MGI:MGI:1341272)
Organism: Mus musculus
Type: Gene Ontology causal activity model

Annotated activities:
- Col14a1 acts causally upstream of or within ventricular cardiac muscle tissue development [mutant phenotype: PMID 22906538]
- Col14a1 acts causally upstream of or within homeostasis of number of cells within a tissue (occurs in ventricle cardiac muscle; acts on population of fibroblast) [mutant phenotype: PMID 22906538]
- Col14a1 acts causally upstream of or within collagen fibril organization (occurs in ventricle cardiac muscle) [mutant phenotype: PMID 22906538]
- Col14a1 acts causally upstream of or within regulation of cell growth involved in cardiac muscle cell development [mutant phenotype: PMID 22906538]
Other statements:
- Col14a1 (located in interstitial matrix (part of left ventricle cardiac muscle)) [direct assay: PMID 22906538]
- Col14a1 (located in interstitial matrix (part of right ventricle cardiac muscle)) [direct assay: PMID 22906538]
- Col14a1 (located in interstitial matrix (part of ventricle cardiac muscle)) [direct assay: PMID 22906538]